YJR028W (SGD:S000003789)
Organism: Saccharomyces cerevisiae S288C
Type: Gene Ontology causal activity model

Annotated activities:
- YJR028W has RNA binding [PMID 9582191]
- YJR028W acts in retrotransposition [PMID 9582191]
Other statements:
- YJR028W (located in retrotransposon nucleocapsid) [PMID 9582191]